Enzyme: Transferred to 7.3.2.4
EC 3.6.3.26
Class: Hydrolases > Acting on acid anhydrides > Acting on acid anhydrides to catalyse transmembrane movement of substances

## Comment
- Transferred entry: nitrate-transporting ATPase. Now EC 7.3.2.4, nitrate-transporting ATPase

## History
- EC 3.6.3.26 created 2000, deleted 2018
